Relations of Homo sapiens NDUFA3 in Recon X, through Pathway Commons
Pathway Commons derived these pairs by rule from the database's reactions. Any PMIDs belong to those reactions, and may not test the pair.

NDUFA3 catalyses a step that follows the step catalysed by ABAT [PMID 2925663, 7721088, 8155713, 8269919, 8786138, 9417993 and 1 more]; ALDH1B1 [PMID 7180843, 10453733, 11047755, 19185523, 19185524]; ALDH2 [PMID 7180843, 10453733, 11047755, 19185523, 19185524]; ALDH3A2 [PMID 7180843, 10453733, 11047755, 19185523, 19185524]; ALDH7A1 [PMID 7180843, 10453733, 11047755, 19185523, 19185524]; ALDH9A1 [PMID 7180843, 10453733, 11047755, 19185523, 19185524]; CFAP410 [PMID 340460, 2115809, 2923620, 3338458, 7180843, 8401296 and 8 more]; COQ3 [PMID 1965190, 7180843, 7380842, 10777520, 11051212, 19185523 and 1 more]; ENTPD1 [PMID 3081514, 7180843, 19185523, 19185524]; ENTPD3 [PMID 3081514, 7180843, 19185523, 19185524]; ENTPD8 [PMID 3081514, 7180843, 19185523, 19185524]; LEFTY1 [PMID 3597357, 7180843, 9214289, 19185523, 19185524]; MARK1 [PMID 340460, 2115809, 2923620, 3338458, 7180843, 8401296 and 8 more]; PFKL [PMID 340460, 2115809, 2923620, 3338458, 7180843, 8401296 and 8 more]; PFKM [PMID 340460, 2115809, 2923620, 3338458, 7180843, 8401296 and 8 more]; PFKP [PMID 340460, 2115809, 2923620, 3338458, 7180843, 8401296 and 8 more]; PYCR1 [PMID 3597357, 7180843, 9214289, 19185523, 19185524]; PYCR2 [PMID 3597357, 7180843, 9214289, 19185523, 19185524]; PYCR3 [PMID 3597357, 7180843, 9214289, 19185523, 19185524]; VNN1 [PMID 7180843, 10453733, 11047755, 19185523, 19185524]; VNN2 [PMID 7180843, 10453733, 11047755, 19185523, 19185524]; VNN3P [PMID 7180843, 10453733, 11047755, 19185523, 19185524].
NDUFA3 catalyses a step that precedes the step catalysed by ABAT [PMID 2925663, 7721088, 8155713, 8269919, 8786138, 9417993 and 1 more]; ALDH1B1 [PMID 7180843, 10453733, 11047755, 19185523, 19185524]; ALDH2 [PMID 7180843, 10453733, 11047755, 19185523, 19185524]; ALDH3A2 [PMID 7180843, 10453733, 11047755, 19185523, 19185524]; ALDH7A1 [PMID 7180843, 10453733, 11047755, 19185523, 19185524]; ALDH9A1 [PMID 7180843, 10453733, 11047755, 19185523, 19185524]; CFAP410 [PMID 340460, 2115809, 2923620, 3338458, 7180843, 8401296 and 8 more]; ENTPD1 [PMID 3081514, 7180843, 19185523, 19185524]; ENTPD3 [PMID 3081514, 7180843, 19185523, 19185524]; ENTPD8 [PMID 3081514, 7180843, 19185523, 19185524]; LEFTY1 [PMID 3597357, 7180843, 9214289, 19185523, 19185524]; MARK1 [PMID 340460, 2115809, 2923620, 3338458, 7180843, 8401296 and 8 more]; PFKL [PMID 340460, 2115809, 2923620, 3338458, 7180843, 8401296 and 8 more]; PFKM [PMID 340460, 2115809, 2923620, 3338458, 7180843, 8401296 and 8 more]; PFKP [PMID 340460, 2115809, 2923620, 3338458, 7180843, 8401296 and 8 more]; PYCR1 [PMID 3597357, 7180843, 9214289, 19185523, 19185524]; PYCR2 [PMID 3597357, 7180843, 9214289, 19185523, 19185524]; PYCR3 [PMID 3597357, 7180843, 9214289, 19185523, 19185524]; VNN1 [PMID 7180843, 10453733, 11047755, 19185523, 19185524]; VNN2 [PMID 7180843, 10453733, 11047755, 19185523, 19185524]; VNN3P [PMID 7180843, 10453733, 11047755, 19185523, 19185524].
NDUFA3 controls consumption of 4-Aminobutanoate [PMID 2925663, 8155713, 8269919, 8786138, 9417993]; 4-ammoniobutanal [PMID 2925663, 8155713, 8269919, 8786138, 9417993]; coenzyme Q10 [PMID 7180843, 9878551, 11695836, 12231006, 12837546, 14741580 and 5 more].
NDUFA3 controls production of 4-Aminobutanoate [PMID 2925663, 8155713, 8269919, 8786138, 9417993]; 4-ammoniobutanal [PMID 2925663, 8155713, 8269919, 8786138, 9417993]; ubiquinol-10 [PMID 7180843, 19185523, 19185524].
NDUFA3 is in a complex with NDUFA1 [PMID 12611891, 14681455, 15317750, 16756485, 16828051, 24344204 and 1 more]; NDUFA10 [PMID 12611891, 14681455, 15317750, 16756485, 16828051, 24344204 and 1 more]; NDUFA11 [PMID 12611891, 14681455, 16756485, 16828051, 24344204, 30030361]; NDUFA12 [PMID 12611891, 14681455, 16756485, 16828051, 24344204, 30030361]; NDUFA13 [PMID 12611891, 14681455, 16756485, 16828051, 24344204, 30030361]; NDUFA2 [PMID 12611891, 14681455, 16756485, 16828051, 24344204, 30030361]; NDUFA4 [PMID 12611891]; NDUFA5 [PMID 12611891, 14681455, 16756485, 16828051, 24344204, 30030361]; NDUFA6 [PMID 12611891, 14681455, 15317750, 16756485, 16828051, 24344204 and 1 more]; NDUFA7 [PMID 12611891, 14681455, 16756485, 16828051, 24344204, 30030361]; NDUFA8 [PMID 12611891, 14681455, 15317750, 16756485, 16828051, 24344204 and 1 more]; NDUFA9 [PMID 12611891, 14681455, 15317750, 16756485, 16828051, 24344204 and 1 more]; NDUFAB1 [PMID 12611891, 14681455, 16756485, 16828051, 24344204, 30030361]; NDUFB1 [PMID 12611891, 14681455, 16756485, 16828051, 24344204, 30030361]; NDUFB10 [PMID 12611891, 14681455, 16756485, 16828051, 24344204, 30030361]; NDUFB2 [PMID 12611891, 14681455, 16756485, 16828051, 24344204, 30030361]; NDUFB3 [PMID 12611891, 14681455, 16756485, 16828051, 24344204, 30030361]; NDUFB4 [PMID 12611891, 14681455, 16756485, 16828051, 24344204, 30030361]; NDUFB5 [PMID 12611891, 14681455, 16756485, 16828051, 24344204, 30030361]; NDUFB6 [PMID 12611891, 14681455, 16756485, 16828051, 24344204, 30030361]; NDUFB7 [PMID 12611891, 14681455, 16756485, 16828051, 24344204, 30030361]; NDUFB8 [PMID 12611891, 14681455, 16756485, 16828051, 24344204, 30030361]; NDUFB9 [PMID 12611891, 14681455, 16756485, 16828051, 24344204, 30030361]; NDUFC1 [PMID 12611891, 14681455, 15317750, 16756485, 16828051, 24344204 and 1 more]; NDUFC2 [PMID 12611891, 14681455, 16756485, 16828051, 24344204, 30030361].
NDUFA3 is in a complex with NDUFS1 [PMID 12611891, 14681455, 16756485, 16828051, 24344204, 30030361]; NDUFS2 [PMID 12611891, 14681455, 16756485, 16828051, 24344204, 30030361]; NDUFS3 [PMID 12611891, 14681455, 16756485, 16828051, 24344204, 30030361]; NDUFS4 [PMID 12611891, 14681455, 16756485, 16828051, 24344204, 30030361]; NDUFS5 [PMID 12611891, 14681455, 15317750, 16756485, 16828051, 24344204 and 1 more]; NDUFS6 [PMID 12611891, 14681455, 16756485, 16828051, 24344204, 30030361]; NDUFS7 [PMID 12611891, 14681455, 16756485, 16828051, 24344204, 30030361]; NDUFS8 [PMID 12611891, 14681455, 16756485, 16828051, 24344204, 30030361]; NDUFV1 [PMID 12611891, 14681455, 16756485, 16828051, 24344204, 30030361]; NDUFV2 [PMID 12611891, 14681455, 16756485, 16828051, 24344204, 30030361]; NDUFV3 [PMID 12611891, 14681455, 16756485, 16828051, 24344204, 30030361]; TUSC3.